Per2: innate immunity interactions
Curated in InnateDB. Organism: Mus musculus.

Per2 interacts with Clock (physical association; Per2 dna). chromatin immunoprecipitation assay, mast cell, bone marrow, PMID 24060274